URK1 (SGD:S000005295)
GO-CAM causal activity model. Organism: Saccharomyces cerevisiae S288C.

Annotated activities:
- URK1 acts in pyrimidine-containing compound salvage [PMID 11872485]
- URK1 has uridine kinase activity [PMID 10501935]
Other statements:
- URK1 (located in cytoplasm) [PMID 14562095]
- URK1 (located in nucleus) [PMID 14562095]